A mathematical model

Component interface
  values: Y0 = Y0_init nanomolar
  d(Y0)/dtime = ks * M + V2 * Y1 / (K2 + Y1) - (V1 * Y0 / (K1 + Y0) + kd * Y0)

This is Limit cycle models for circadian rhythms based on transcriptional regulation in Drosophila and Neurospora (CellML model, repository biosimulations/biosimulations-physiome).

Publication: PMID 10643740

This is an import for the model "leloup_1999_1.1model.cellml". It is used to define a reoccuring structure within the model and may be used for multiple equations in the model. This file is known to run only in OpenCell in conjunction with the base file.
The original paper reference is cited below:
Limit Cycle Models for Circadian Rhythms Based on Transcriptional Regulation in Drosophila and Neurospora, Jean-Christophe Leloup, Didier Gonze, and Albert Goldbeter, 1999, Journal of Biological Rhythms, 14, 433-448. PubMed ID: 10643740